fumonisin B1
Mus musculus, Comparative Toxicogenomics Database, MeSH C056933

Fumonisin B1 results in increased expression of mRNA:
- Abcb4, Acot2, Actg1, Actr2, Ahsg, Akr1a1, Akr1b7, Alcam, Aldh1a1, Aldh1a7, Aldh3a2, Aldoa, Anxa2, Anxa5, Apoa4, App, Arhgdia, Atox1, Atp6v0c, Atp6v0e, Atxn10, C1qa, C1qb, C4bp, Calm2, Capn2, Capns1, Ccnd1, Cd164, Cd5l, Cd63, Cd81, Cd9, Cdc42, Cdkn1a, Cdkn2a, Cdkn2b, Cdv3, Ces1g, Cfl1, Cfp, Clec4f, Cltc, Clu, Cp, Cstb, Ctnna1, Ctnnb1, Ctsb, Ctsd, Ctsl, Ctss, Cyp2a4, Cyp3a11, Cyp3a16, Ddb1, Ddx1, Degs1, Dmpk, Dusp16, Eif6, Entpd5, Ephx1, Esd, F11r, Fkbp1a, Fmo5, Ftl1, Gars1, Gnai2, Gnas, Gnb1, Grn, Gsta2, Gstm1, Gstm2, Gstm3, Gstp2, H1f2, H2-D1, H2-Q1, H2-T10, H2-T22, H2-T23, H3f3b, Hmox1, Hprt1, Hpx, Igfbp1, Jund, Klf6, Krt18, Krt8, Lamp1, Lasp1, Litaf, Lmna, Lpl, Lsr, Ly6e, Lyz1, Lyz2, Man2b1, Marco, Myh9, Myo1c, Nfe2l2, Pcbp1, Pdgfa, Pdlim1, Plin2, Pltp, Ppia, Psmd8, Ptp4a1, Rhoc, Rhoq, Rhou, Rnf11, Rps12, S100a10, S100a11, Zfyve9, Sat1, Serinc1, Serinc3, Serpinb6a, Slc20a1, Slc67a1, Snx3, Sprr1a, Sptan1, Sptbn1, Sqstm1, Srxn1, Tagln2, Tmem176b, Tpm1, Tpp1, Tspo, Tubb2a, Tubb3, Tubb5, Txn1, Ube2n, Ugdh, Usp18, Vapa, Vcl, Vps35 (PMID 16221962)
- Ywhag, Ywhah, Ywhaz (PMID 16221962)
- Ifng, Ltb, Tgfb1, Tnf, Tnfrsf1a, Tnfsf10 (PMID 15590129)
- Lcn2, Mlkl, Ntn1, Prkn, Ripk1, Ripk3 (PMID 38705344)
- Il1a, Il1b, Il1rn, Il2, Il6 (PMID 17080400)
- Casp1, Gsdmd, Il18, Nlrp3 (PMID 36309173)
- Sftpa1, Sftpd (PMID 27376354)
- Sod1 (PMID 35697133)

Fumonisin B1 results in decreased expression of mRNA:
- Aass, Acsl1, Afm, Agt, Agxt, Ahcy, Aldob, Apcs, Apoc4, Asl, Bhmt, Ca3, Ca5a, Ceacam1, Ces1c, CES3, Ces3a, Cfh, Col18a1, Cox7b, Cpox, Crp, Dmbt1, Cxcl12, Cyb5b, Cyp17a1, Cyp2c29, Cyp2c37, Cyp2c40, Cyp2c70, Cyp2e1, Cyp3a13, Cyp3a25, Cyp4a10, Cyp4a14, Cyp8b1, Ddt, Dio1, Ebp, Echs1, Enpep, F10, F7, Fabp1, Fah, Fbp1, Fdft1, Fdps, Fmo3, Foxa2, Fpgs, G6pc1, Gcat, Ghr, Glul, Gnmt, Gpam, Gsta3, Gstz1, Hagh, Hal, Hmgcs2, Hsd11b1, Hsd17b10, Idi1, Igf1, Igfals, Igk-V8, Inmt, Itih1, Itih4, Ivd, Keg1, Lcat, Lifr, Ltbr, Mbl1, Msmo1, Msrb1, Mt1, Mt2, Mup1, Mup3, Mup4, Nat8f1, NDR2, Ndufb10, Ndufb11, Nnmt, Nr1i3, Nr3c1, Nsdhl, Oat, Pcx, Phlda1, Pigr, Pipox, Pon1, Ppara, Prdx6, Prlr, Prodh2, Prpf8, Pxmp2, Pzp2, Qdpr, Rgn, Rgs16, Saa2, Sardh, Serpina1a, Serpina1b, Serpina1c, Serpina1e, Serpina3c, Serpina3m, Serpina6, Serping1, Shmt1, Slc10a1, Slc22a1, Slc27a2, Slc27a5, Slc29a1, Slc31a1, Slc37a4, Slc6a12, Srebf1, Ss18l2, Suclg2, Sult2a2, Sult3a1, Sult5a1, Tdo2, Tff2, Tfr2, Thrsp, Tst, Ttr, Txn2, Tymp, Ulk1, Uox, Usp15, Zap70 (PMID 16221962)
- Casp3, Cat, Gclm, Gstm1, Il1b, Keap1, Rela, Tnf (PMID 35697133)
- Sult2a7 (PMID 30448865)

Fumonisin B1 results in increased expression of protein:
- Mlkl, Pink1, Prkn, Ripk1, Ripk3, Sqstm1, Tnf (PMID 38705344)
- Gsdmd, Il18, Il1b, Nlrp3 (PMID 36309173)
- Bax (PMID 35697133)

Fumonisin B1 affects the expression of mRNA:
- Bax, Gsta3, Gstp1, Ifng, Il2, Nfe2l2, Nqo1 (PMID 35697133)

Fumonisin B1 results in increased secretion of protein:
- Il18, Il1b (PMID 36309173)

Fumonisin B1 results in increased cleavage of protein:
- Casp1 (PMID 36309173)

Fumonisin B1 results in increased activity of protein:
- Gpt (PMID 17080400)

Fumonisin B1 results in decreased expression of protein:
- Tnf (PMID 35697133)

Interactions in context:
- [NR1H2 protein affects the susceptibility to fumonisin B1] which affects the expression of ABCG8 mRNA (PMID 30448865)
- [NR1H3 protein affects the susceptibility to fumonisin B1] which affects the expression of ABCG8 mRNA (PMID 30448865)
- [fumonisin B1 co-treated with ochratoxin A] results in increased expression of APAF1 protein (PMID 36397609)
- fumonisin B1 promotes the reaction [ochratoxin A results in increased expression of APAF1 mRNA] (PMID 36397609)
- [fumonisin B1 co-treated with ochratoxin A] results in increased expression of BAX protein (PMID 36397609)
- fumonisin B1 promotes the reaction [ochratoxin A results in increased expression of BAX mRNA] (PMID 36397609)
- fumonisin B1 promotes the reaction [ochratoxin A results in decreased expression of BCL2 mRNA] (PMID 36397609)
- fumonisin B1 promotes the reaction [ochratoxin A results in decreased expression of BCL2 protein] (PMID 36397609)
- deoxynivalenol promotes the reaction [fumonisin B1 results in increased cleavage of CASP1 protein] (PMID 36309173)
- fumonisin B1 promotes the reaction [deoxynivalenol results in increased cleavage of CASP1 protein] (PMID 36309173)
- [fumonisin B1 co-treated with ochratoxin A] results in increased cleavage of CASP3 protein (PMID 36397609)
- fumonisin B1 promotes the reaction [ochratoxin A results in increased expression of CASP3 mRNA] (PMID 36397609)
- [fumonisin B1 co-treated with ochratoxin A] results in increased cleavage of CASP9 protein (PMID 36397609)
- fumonisin B1 promotes the reaction [ochratoxin A results in increased expression of CASP9 mRNA] (PMID 36397609)
- [NR1H2 protein affects the susceptibility to fumonisin B1] which affects the expression of CD63 mRNA (PMID 30448865)
- [NR1H3 protein affects the susceptibility to fumonisin B1] which affects the expression of CD63 mRNA (PMID 30448865)
- [fumonisin B1 co-treated with Particulate Matter] results in increased expression of CERS2 mRNA (PMID 27376354)
- [fumonisin B1 co-treated with Vehicle Emissions] results in increased expression of CERS2 mRNA (PMID 27376354)
- [NR1H2 protein affects the susceptibility to fumonisin B1] which affects the expression of COL1A1 mRNA (PMID 30448865)
- [NR1H3 protein affects the susceptibility to fumonisin B1] which affects the expression of COL1A1 mRNA (PMID 30448865)
- [NR1H2 protein affects the susceptibility to fumonisin B1] which affects the expression of COL3A1 mRNA (PMID 30448865)
- [NR1H3 protein affects the susceptibility to fumonisin B1] which affects the expression of COL3A1 mRNA (PMID 30448865)
- [NR1H2 protein affects the susceptibility to fumonisin B1] which affects the expression of CXCL14 mRNA (PMID 30448865)
- [NR1H3 protein affects the susceptibility to fumonisin B1] which affects the expression of CXCL14 mRNA (PMID 30448865)
- fumonisin B1 promotes the reaction [ochratoxin A results in increased expression of CYCS mRNA] (PMID 36397609)
- [NR1H2 protein affects the susceptibility to fumonisin B1] which affects the expression of CYP7B1 mRNA (PMID 30448865)
- [NR1H3 protein affects the susceptibility to fumonisin B1] which affects the expression of CYP7B1 mRNA (PMID 30448865)
- [NR1H2 protein affects the susceptibility to fumonisin B1] which affects the expression of ELOVL7 mRNA (PMID 30448865)
- [NR1H3 protein affects the susceptibility to fumonisin B1] which affects the expression of ELOVL7 mRNA (PMID 30448865)
- [NR1H2 protein affects the susceptibility to fumonisin B1] which affects the expression of GPT protein (PMID 30448865)
- [NR1H3 protein affects the susceptibility to fumonisin B1] which affects the expression of GPT protein (PMID 30448865)
- deoxynivalenol promotes the reaction [fumonisin B1 results in increased expression of GSDMD mRNA] (PMID 36309173)
- deoxynivalenol promotes the reaction [fumonisin B1 results in increased expression of GSDMD protein] (PMID 36309173)
- fumonisin B1 promotes the reaction [deoxynivalenol results in increased expression of GSDMD mRNA] (PMID 36309173)
- fumonisin B1 promotes the reaction [deoxynivalenol results in increased expression of GSDMD protein] (PMID 36309173)
- 5'-methylthioadenosine inhibits the reaction [fumonisin B1 results in increased expression of IFNG mRNA] (PMID 17080400)
- S-Adenosylmethionine inhibits the reaction [fumonisin B1 results in increased expression of IFNG mRNA] (PMID 17080400)
- deoxynivalenol promotes the reaction [fumonisin B1 results in increased expression of IL18 mRNA] (PMID 36309173)
- deoxynivalenol promotes the reaction [fumonisin B1 results in increased expression of IL18 protein] (PMID 36309173)
- deoxynivalenol promotes the reaction [fumonisin B1 results in increased secretion of IL18 protein] (PMID 36309173)
- fumonisin B1 promotes the reaction [deoxynivalenol results in increased expression of IL18 mRNA] (PMID 36309173)
- fumonisin B1 promotes the reaction [deoxynivalenol results in increased expression of IL18 protein] (PMID 36309173)
- fumonisin B1 promotes the reaction [deoxynivalenol results in increased secretion of IL18 protein] (PMID 36309173)
- 5'-methylthioadenosine inhibits the reaction [fumonisin B1 results in increased expression of IL1B mRNA] (PMID 17080400)
- deoxynivalenol promotes the reaction [fumonisin B1 results in increased expression of IL1B mRNA] (PMID 36309173)
- deoxynivalenol promotes the reaction [fumonisin B1 results in increased expression of IL1B protein] (PMID 36309173)
- deoxynivalenol promotes the reaction [fumonisin B1 results in increased secretion of IL1B protein] (PMID 36309173)
- fumonisin B1 promotes the reaction [deoxynivalenol results in increased expression of IL1B mRNA] (PMID 36309173)
- fumonisin B1 promotes the reaction [deoxynivalenol results in increased expression of IL1B protein] (PMID 36309173)
- fumonisin B1 promotes the reaction [deoxynivalenol results in increased secretion of IL1B protein] (PMID 36309173)
- necrostatin-1 inhibits the reaction [fumonisin B1 results in increased expression of IL1B mRNA] (PMID 38705344)
- S-Adenosylmethionine inhibits the reaction [fumonisin B1 results in increased expression of IL1B mRNA] (PMID 17080400)
- 5'-methylthioadenosine inhibits the reaction [fumonisin B1 results in increased expression of IL2 mRNA] (PMID 17080400)
- S-Adenosylmethionine inhibits the reaction [fumonisin B1 results in increased expression of IL2 mRNA] (PMID 17080400)
- 5'-methylthioadenosine inhibits the reaction [fumonisin B1 results in increased expression of IL6 mRNA] (PMID 17080400)
- deoxynivalenol promotes the reaction [fumonisin B1 results in increased expression of IL6 mRNA] (PMID 36309173)
- fumonisin B1 promotes the reaction [deoxynivalenol results in increased expression of IL6 mRNA] (PMID 36309173)
- necrostatin-1 inhibits the reaction [fumonisin B1 results in increased expression of IL6 mRNA] (PMID 38705344)
- S-Adenosylmethionine inhibits the reaction [fumonisin B1 results in increased expression of IL6 mRNA] (PMID 17080400)
- fumonisin B1 inhibits the reaction [1,1-dimethylbutyl-1-deoxy-Delta(9)-THC results in decreased phosphorylation of and results in decreased activity of KDR protein] (PMID 15313899)
- fumonisin B1 inhibits the reaction [(3R)-((2,3-dihydro-5-methyl-3-((4-morpholinyl)methyl)pyrrolo-(1,2,3-de)-1,4-benzoxazin-6-yl)(1-naphthalenyl))methanone results in decreased phosphorylation of and results in decreased activity of KDR protein] (PMID 15313899)
- necrostatin-1 inhibits the reaction [fumonisin B1 results in increased expression of LCN2 mRNA] (PMID 38705344)
- 5'-methylthioadenosine inhibits the reaction [fumonisin B1 results in increased expression of LTB mRNA] (PMID 17080400)
- S-Adenosylmethionine inhibits the reaction [fumonisin B1 results in increased expression of LTB mRNA] (PMID 17080400)
- fumonisin B1 results in increased lipidation of and results in increased localization of MAP1LC3B protein (PMID 38705344)
- 3-(2,4-dichloro-5-methoxyphenyl)-2-sulfanyl-4(3H)-quinazolinone inhibits the reaction [fumonisin B1 results in increased expression of MLKL mRNA] (PMID 38705344)
- 3-(2,4-dichloro-5-methoxyphenyl)-2-sulfanyl-4(3H)-quinazolinone inhibits the reaction [fumonisin B1 results in increased expression of MLKL protein] (PMID 38705344)
- necrostatin-1 inhibits the reaction [fumonisin B1 results in increased expression of MLKL mRNA] (PMID 38705344)
- necrostatin-1 inhibits the reaction [fumonisin B1 results in increased expression of MLKL protein] (PMID 38705344)
- deoxynivalenol promotes the reaction [fumonisin B1 results in increased expression of NLRP3 mRNA] (PMID 36309173)
- deoxynivalenol promotes the reaction [fumonisin B1 results in increased expression of NLRP3 protein] (PMID 36309173)
- fumonisin B1 promotes the reaction [deoxynivalenol results in increased expression of NLRP3 mRNA] (PMID 36309173)
- fumonisin B1 promotes the reaction [deoxynivalenol results in increased expression of NLRP3 protein] (PMID 36309173)
- NR1H2 protein affects the susceptibility to fumonisin B1 (PMID 30448865)
- [NR1H2 protein affects the susceptibility to fumonisin B1] which affects the expression of RAB7B mRNA (PMID 30448865)
- [NR1H2 protein affects the susceptibility to fumonisin B1] which affects the expression of SMPD3 mRNA (PMID 30448865)
- [NR1H2 protein affects the susceptibility to fumonisin B1] which affects the expression of TM7SF2 mRNA (PMID 30448865)
- [NR1H2 protein affects the susceptibility to fumonisin B1] which affects the expression of UGT2B1 mRNA (PMID 30448865)
- NR1H3 protein affects the susceptibility to fumonisin B1 (PMID 30448865)
- [NR1H3 protein affects the susceptibility to fumonisin B1] which affects the expression of RAB7B mRNA (PMID 30448865)
- [NR1H3 protein affects the susceptibility to fumonisin B1] which affects the expression of SMPD3 mRNA (PMID 30448865)
- [NR1H3 protein affects the susceptibility to fumonisin B1] which affects the expression of TM7SF2 mRNA (PMID 30448865)
- [NR1H3 protein affects the susceptibility to fumonisin B1] which affects the expression of UGT2B1 mRNA (PMID 30448865)
- necrostatin-1 inhibits the reaction [fumonisin B1 results in increased expression of NTN1 mRNA] (PMID 38705344)
- [deoxynivalenol co-treated with fumonisin B1] results in increased expression of PYCARD mRNA (PMID 36309173)
- [deoxynivalenol co-treated with fumonisin B1] results in increased expression of PYCARD protein (PMID 36309173)
- 3-(2,4-dichloro-5-methoxyphenyl)-2-sulfanyl-4(3H)-quinazolinone inhibits the reaction [fumonisin B1 results in increased expression of RIPK1 mRNA] (PMID 38705344)
- 3-(2,4-dichloro-5-methoxyphenyl)-2-sulfanyl-4(3H)-quinazolinone inhibits the reaction [fumonisin B1 results in increased expression of RIPK1 protein] (PMID 38705344)
- necrostatin-1 inhibits the reaction [fumonisin B1 results in increased expression of RIPK1 mRNA] (PMID 38705344)
- necrostatin-1 inhibits the reaction [fumonisin B1 results in increased expression of RIPK1 protein] (PMID 38705344)
- 3-(2,4-dichloro-5-methoxyphenyl)-2-sulfanyl-4(3H)-quinazolinone inhibits the reaction [fumonisin B1 results in increased expression of RIPK3 mRNA] (PMID 38705344)
- 3-(2,4-dichloro-5-methoxyphenyl)-2-sulfanyl-4(3H)-quinazolinone inhibits the reaction [fumonisin B1 results in increased expression of RIPK3 protein] (PMID 38705344)
- necrostatin-1 inhibits the reaction [fumonisin B1 results in increased expression of RIPK3 mRNA] (PMID 38705344)
- necrostatin-1 inhibits the reaction [fumonisin B1 results in increased expression of RIPK3 protein] (PMID 38705344)
- fumonisin B1 inhibits the reaction [Particulate Matter results in increased expression of SPHK1 mRNA] (PMID 27376354)
- fumonisin B1 inhibits the reaction [Vehicle Emissions results in increased expression of SPHK1 mRNA] (PMID 27376354)
- 3-(2,4-dichloro-5-methoxyphenyl)-2-sulfanyl-4(3H)-quinazolinone inhibits the reaction [fumonisin B1 results in increased expression of TNF mRNA] (PMID 38705344)
- 3-(2,4-dichloro-5-methoxyphenyl)-2-sulfanyl-4(3H)-quinazolinone inhibits the reaction [fumonisin B1 results in increased expression of TNF protein] (PMID 38705344)
- necrostatin-1 inhibits the reaction [fumonisin B1 results in increased expression of TNF mRNA] (PMID 38705344)
- necrostatin-1 inhibits the reaction [fumonisin B1 results in increased expression of TNF protein] (PMID 38705344)
- fumonisin B1 inhibits the reaction [1,1-dimethylbutyl-1-deoxy-Delta(9)-THC results in decreased expression of and results in decreased secretion of VEGFA protein] (PMID 15313899)
- fumonisin B1 inhibits the reaction [(3R)-((2,3-dihydro-5-methyl-3-((4-morpholinyl)methyl)pyrrolo-(1,2,3-de)-1,4-benzoxazin-6-yl)(1-naphthalenyl))methanone results in decreased expression of and results in decreased secretion of VEGFA protein] (PMID 15313899)

Effects on cell and tissue processes:
- fumonisin B1 inhibits the reaction [Daunorubicin results in increased apoptotic process], in Blood Cells, Tumor Cells, Cultured (PMID 7634330)
- fumonisin B1 results in increased apoptotic process, in Liver, Hepatocytes (PMID 17080400)
- fumonisin B1 results in increased apoptotic process, in Testis (PMID 35697133)
- fumonisin B1 results in increased apoptotic process, in Sertoli Cells, Cell Line (PMID 35697133)
- [NR1H2 protein affects the susceptibility to fumonisin B1] which affects apoptotic process, in Liver (PMID 30448865)
- [NR1H3 protein affects the susceptibility to fumonisin B1] which affects apoptotic process, in Liver (PMID 30448865)
- fumonisin B1 results in decreased cellular metabolic process, in Sertoli Cells, Cell Line (PMID 35697133)
- fumonisin B1 inhibits the reaction [Particulate Matter results in increased ceramide biosynthetic process], in Bronchi, Epithelial Cells (PMID 27376354)
- fumonisin B1 inhibits the reaction [Vehicle Emissions results in increased ceramide biosynthetic process], in Bronchi, Epithelial Cells (PMID 27376354)
- fumonisin B1 results in decreased ceramide biosynthetic process, in Liver (PMID 30448865)
- fumonisin B1 results in decreased glutathione biosynthetic process, in Liver (PMID 17080400)
- [NR1H2 protein affects the susceptibility to fumonisin B1] which affects inflammatory response, in Liver (PMID 30448865)
- [NR1H3 protein affects the susceptibility to fumonisin B1] which affects inflammatory response, in Liver (PMID 30448865)
- fumonisin B1 results in increased L-aspartate:2-oxoglutarate aminotransferase activity, in Plasma (PMID 17080400)
- fumonisin B1 results in increased positive regulation of inflammatory response, in Kidney (PMID 38705344)
- fumonisin B1 results in increased positive regulation of necroptotic process, in Kidney (PMID 38705344)
- necrostatin-1 inhibits the reaction [fumonisin B1 results in increased positive regulation of necroptotic process], in Kidney (PMID 38705344)
- fumonisin B1 affects reactive oxygen species metabolic process, in Sertoli Cells, Cell Line (PMID 35697133)
- [fumonisin B1 affects reactive oxygen species metabolic process] which results in increased abundance of Reactive Oxygen Species, in Sertoli Cells, Cell Line (PMID 35697133)
- fumonisin B1 affects spermatogenesis, in Testis (PMID 35697133)
- fumonisin B1 results in increased sphinganine biosynthetic process, in Liver (PMID 17080400, 30448865)
- fumonisin B1 affects sphingomyelin biosynthetic process, in Liver (PMID 30448865)
- NR1H2 protein affects the reaction [fumonisin B1 affects sphingomyelin biosynthetic process], in Liver (PMID 30448865)
- NR1H3 protein affects the reaction [fumonisin B1 affects sphingomyelin biosynthetic process], in Liver (PMID 30448865)
- 5'-methylthioadenosine inhibits the reaction [fumonisin B1 results in increased sphingosine biosynthetic process], in Liver (PMID 17080400)
- fumonisin B1 results in increased sphingosine biosynthetic process, in Liver (PMID 17080400, 30448865)
- S-Adenosylmethionine inhibits the reaction [fumonisin B1 results in increased sphingosine biosynthetic process], in Liver (PMID 17080400)
- fumonisin B1 promotes the reaction [ochratoxin A results in decreased superoxide dismutase activity], in Serum (PMID 36397609)
- fumonisin B1 results in decreased triglyceride biosynthetic process, in Plasma (PMID 30448865)
